Organism: Macaca fascicularis (Crab-eating macaque) (Cynomolgus monkey)

Member: Triosephosphate isomerase, gene TPI1, UniProt Q60HC9, EC 5.3.1.1, 4.2.3.3
  dihydroxyacetone phosphate = methylglyoxal + phosphate [RHEA:17937]
  D-glyceraldehyde 3-phosphate <=> dihydroxyacetone phosphate [RHEA:18585]
  Location: Cytoplasm
  Evidence for the pathway: by sequence model

Pathway: gluconeogenesis (carbohydrate biosynthesis) in Macaca fascicularis (Crab-eating macaque) (Cynomolgus monkey).
